Pathway figure: Enhancing flavonoid production by systematically tuning the central metabolic pathways based on a CRISPR interference system in Escherichia coli
Paper: Enhancing flavonoid production by systematically tuning the central metabolic pathways based on a CRISPR interference system in Escherichia coli. Junjun Wu, et al. Sci Rep. 2015;5:13477. PMC4555050, F2
Text mining of the figure suggests these Homo sapiens genes: SDHD, BGN, GPI, PGPEP1, PAEP, PREP, PTPN22, ENO1, ELDR, PIKFYVE, TALDO1, LRSAM1, HSD17B8, PDP1, DLAT, DLD, PDHA1, PDHA2, PDHB, PDHX, MCAT, MDH2, ENO2, ENO3, ENO4, LYST, SHMT2, GLTP

Caption: Genes selected for efficient channeling of the carbon flux toward malonyl-CoA are shown in red. The metabolic pathway that performs heterologous biosynthesis of (2S)-naringenin from L-tyrosine in E. coli is shown in blue. CHI: chalcone isomerase; CHS: chalcone synthase; 4CL: 4-coumarate:CoA ligase; E4P: erythrose-4-phosphate; PEP: phosphoenolpyruvate; TAL: tyrosine ammonia lyase.
